AMP biosynthesis via salvage pathway in Rickettsia felis (strain ATCC VR-1525 / URRWXCal2) (Rickettsia azadi)

Class: Purine metabolism

Sub-pathway: AMP from ADP
Step 1 of 1: Adenylate kinase, gene adk (RF_0299), UniProt Q4UMQ8, EC 2.7.4.3
  AMP + ATP = 2 ADP [RHEA:12973]
  Location: Cytoplasm
  Function: Catalyzes the reversible transfer of the terminal phosphate group between ATP and AMP. Plays an important role in cellular energy homeostasis and in adenine nucleotide metabolism.
  Evidence for the pathway: by sequence model
